EC 3.4.21.B60: TMPRSS2 (BRENDA)

David, A.; Parkinson, N.; Peacock, T.; Pairo-Castineira, E.; Khanna, T.; Cobat, A.; Tenesa, A.; Sancho-Shimizu, V.; Casanova, J.; Abel, L.; Barclay, W.; Baillie, J.; Sternberg, M. A common TMPRSS2 variant has a protective effect against severe COVID-19 (2022), Curr. Res. Transl. Med., 70, 103333 .
Organisms: Homo sapiens
Protein: TMPRSS2 (O15393)
Post-translational modification: proteolytic modification (full-length enzyme of 55000 Da is autocleaved at residue R255 to an active fragment of 22000 Da)
Variants: R255Q (mutant is unable to autocleave); R255Q/V160M (mutant does not autocleave and shows a significantly reduced ability to promote SARS-CoV-2 spike protein-expressing pseudovirus); S441A (inactive); V160M (naturally-occurring TMPRSS2 genetic variant, non-synonymous variant predicted to be damaging. V160M is associated with a reduced likelihood of developing severe COVID-19. This association is stronger in homozygous individuals when compared to the general population. In vitro the mutation affects the catalytic activity of TMPRSS2, the mutant is less able to support SARS-CoV-2 spike-mediated entry into cells. Mutant protein is present in significantly higher proportion of full-length (55 kDa), and a significantly lower proportion of fully cleaved protein)
Subunits: x * 55000, full length protein, x * 20000, fully autocleaved form, SDS-PAGE

Baristaite, G.; Gurwitz, D. Estradiol reduces ACE2 and TMPRSS2 mRNA levels in A549 human lung epithelial cells (2022), Drug Dev. Res., 2022, 1-6 .
Organisms: Homo sapiens
Protein: TMPRSS2 (O15393)
Expression: down-regulated (treatment of A-549 lung epithelial cells with 17-beta-estradiol reduces the cellular mRNA levels of ACE2 and TMPRSS2 mRNA, while not affecting FURIN expression)
Source tissue: A-549 cell
Application: medicine (17-beta-estradiol may reduce SARS-CoV-2 infection of lung epithelial cells)

Alzain, A.A.; Elbadwi, F.A.; Alsamani, F.O. Discovery of novel TMPRSS2 inhibitors for COVID-19 using in silico fragment-based drug design, molecular docking, molecular dynamics, and quantum mechanics studies (2022), Inform. Med. Unlocked, 29, 100870 .
Organisms: Homo sapiens
Inhibitors (-): (3R)-1-[(3-[(1R)-1-amino-2-[(3S,4R)-1-[[4-(aminomethyl)phenyl]methyl]-4-methylpyrrolidin-3-yl]ethyl]phenyl)methyl]piperidin-3-ol (inhibitor developed by fragment-based drug design); (3R,4R)-1-[[4-(aminomethyl)phenyl]methyl]-4-(2-[(1R,2Z)-2-[(5-hydroxy-2-methoxyphenyl)methylidene]cyclobutyl]ethyl)pyrrolidin-3-ol (inhibitor developed by fragment-based drug design); (3S)-1-[(3-[(1S)-1-amino-3-[(3S,4R)-1-[[4-(aminomethyl)phenyl]methyl]-4-methylpyrrolidin-3-yl]propyl]phenyl)methyl]piperidin-3-ol (inhibitor developed by fragment-based drug design); (3S)-3-(aminomethyl)-5-[(3R,4S)-1-[[4-(aminomethyl)phenyl]methyl]-4-methylpyrrolidin-3-yl]-1-(3,4-dihydroisoquinolin-2(1H)-yl)pentan-1-one (inhibitor developed by fragment-based drug design); (3S)-4-[(3R)-3-amino-3-(4-[[(3S)-3-hydroxypyrrolidin-1-yl]methyl]phenyl)propyl]-1-[[4-(aminomethyl)phenyl]methyl]pyrrolidin-3-ol (inhibitor developed by fragment-based drug design); (4S)-4-amino-5-[(3R,4S)-1-[[4-(aminomethyl)phenyl]methyl]-4-hydroxypyrrolidin-3-yl]-1-(1,4-dihydro-3H-2,3-benzoxazin-3-yl)pentan-1-one (inhibitor developed by fragment-based drug design); (4S)-4-amino-7-[(3R,4R)-1-[[4-(aminomethyl)phenyl]methyl]-4-hydroxypyrrolidin-3-yl]-1-(1,4-dihydro-3H-2,3-benzoxazin-3-yl)heptan-1-one (inhibitor developed by fragment-based drug design); 3-[(Z)-[(2R,3R)-3-amino-2-[3-[(3S)-1-[[4-(aminomethyl)phenyl]methyl]pyrrolidin-3-yl]propyl]cyclobutylidene]methyl]-4-methoxyphenol (inhibitor developed by fragment-based drug design); 5-[(1R,3R)-3-[[(3S)-3-acetamidopiperidin-1-yl]methyl]-1-aminocyclobutyl]-N-(2,3-dihydro-1H-isoindol-4-yl)-N2-methyl-D-norvalinamide (inhibitor developed by fragment-based drug design); 5-[(1r,3S)-1-amino-3-[(2-methylpyridin-4-yl)amino]cyclobutyl]-N-[(1R)-4,6-difluoro-2,3-dihydro-1H-inden-1-yl]-D-norvalinamide (inhibitor developed by fragment-based drug design); homology modeling of TMPRSS2 protein and application of the fragment-based drug design technique to develop effective TMPRSS2 inhibitors reveals 10 molecules with docking score below -14.982 kcal/mol compared to ambroxol with a docking score of - 6.464 kcal/mol
Crystal structure: homology modeling of TMPRSS2 protein and application of the fragment-based drug design technique to develop effective TMPRSS2 inhibitors. Catalytic residues are His 296 Asp 345, and Ser 441, and residues Asp435, Ser460, Gly462 are invorlved in substrate binding

Schneider, M.A.; Richtmann, S.; Gruending, A.R.; Wrenger, S.; Welte, T.; Meister, M.; Kriegsmann, M.; Winter, H.; Muley, T.; Janciauskiene, S. Transmembrane serine protease 2 is a prognostic factor for lung adenocarcinoma (2022), Int. J. Oncol., 60, 39 .
Organisms: Homo sapiens
Protein: TMPRSS2 (O15393)
Source tissue: lung
Application: medicine (in tumor and adjacent lung tissues from non-small cell lung cancer patients, lower TMPRSS2 expression in tumor compared to adjacent non-tumor tissues is linked to a poor overall survival in patients with adenocarcinoma and those who are current smokers. A slight negative correlation between full-length TMPRSS2 and alpha-1-antitrypsin in non-tumor tissues seems to be related to smoking status)

Chen, Y.; Yang, W.; Chen, H.; Huang, L.; Gao, J.; Lin, C.; Wang, Y.; Yang, C.; Liu, Y.; Hou, M.; Tsai, C.; Chou, Y.; Huang, B.; Hung, C.; Hung, Y.; Wang, W.; Su, W.; Kumar, V.; Wu, Y.; Chao, S.; Chang, C.; Chen, J.; Chiang, Y.; Cho, D.; Jeng, L.; Tsai, C. Tafenoquine and its derivatives as inhibitors for the severe acute respiratory syndrome coronavirus 2 (2022), J. Biol. Chem., 298, 101658 .
Organisms: Homo sapiens
Inhibitors (-): 2,6-dimethoxy-4-methyl-5-[3-(trifluoromethyl)phenoxy]quinolin-8-amine (compound exhibits a nearly effective TMPRSS2 inhibitory activity relative to tafenoquine , while it is deficient in SARS-CoV-2 main protease inhibition); tafenoquine (inhibits TMPRSS2 protease activity, tafenoquine may block SARS-CoV-2 by inhibiting enzymatic activities of both SARS-CoV-2 main protease and host TMPRSS2)

Kumar, V.; Dhanjal, J.; Bhargava, P.; Kaul, A.; Wang, J.; Zhang, H.; Kaul, S.; Wadhwa, R.; Sundar, D. Withanone and Withaferin-A are predicted to interact with transmembrane protease serine 2 (TMPRSS2) and block entry of SARS-CoV-2 into cells (2022), J. Biomol. Struct. Dyn., 40, 1-13 .
Organisms: Homo sapiens
Protein: TMPRSS2 (O15393)
Inhibitors (-): caffeic acid phenethyl ester (binds and stably interacts at the catalytic site of TMPRSS2, binding energy -6.2 kcal/mol, Gly464 and Ser436 are involved in hydrogen bond interactions); camostat mesylate (docking score -5.9 kcal/mol, residue Gly464 forms a hydrogen bond); withaferin A (binds and stably interacts at the catalytic site of TMPRSS2, binding energy -5.6 kcal/mol, residues Glu299 and Lys342 are mainly involved in polar interactions); withanone (binds and stably interacts at the catalytic site of TMPRSS2 and is able to induce changes in its allosteric site. Docking score is -4.3 kcal/nmol, Gly462 of TMPRSS2 is involved in the polar interactions. Withanone downregulates the expression of TMPRSS2 in MCF7 cells)
Names used: TMPRSS2

Gyebi, G.A.; Adegunloye, A.P.; Ibrahim, I.M.; Ogunyemi, O.M.; Afolabi, S.O.; Ogunro, O.B. Prevention of SARS-CoV-2 cell entry insight from in silico interaction of drug-like alkaloids with spike glycoprotein, human ACE2, and TMPRSS2 (2022), J. Biomol. Struct. Dyn., 40, 2121-2145 .
Organisms: Homo sapiens
Protein: TMPRSS2 (O15393)
Inhibitors (-): 10-hydroxyusambarensine (binding energy -10.4 kcal/mol, additionally binds to ACE2 and SARS-CoV-2 spike protein); cryptoquindoline (binding energy -9.7 kcal/mol, additionally binds to ACE2 and SARS-CoV-2 spike protein); cryptospirolepine (binding energy -9.9 kcal/mol, additionally binds to ACE2 and SARS-CoV-2 spike protein); isocryptolepine; strychnopentamine (binding energy -8.8 kcal/mol, additionally binds to ACE2 and SARS-CoV-2 spike protein)
Ki: 0.0032 mM for 10-hydroxyusambarensine (pH not specified in the publication, temperature not specified in the publication); 0.0034 mM for cryptoquindoline (pH not specified in the publication, temperature not specified in the publication); 0.00655 mM for cryptospirolepine (pH not specified in the publication, temperature not specified in the publication)

Lee, J.H.; Lee, C.E.; Yoo, Y.; Shin, E.; An, J.; Park, S.Y.; Song, W.J.; Kwon, H.S.; Cho, Y.S.; Moon, H.B.; Kim, T.B. Soluble ACE2 and TMPRSS2 levels in the serum of asthmatic patients (2022), J. Korean Med. Sci., 37, e65 .
Organisms: Homo sapiens
Protein: TMPRSS2 (O15393)
Source tissue: blood serum
Application: medicine (lower levels of sTMPRSS2 are noted in patients below 70 years and those with eosinophilic asthma, while no association is found between inhaled corticosteroids use and serum TMPRSS2. The level of serum TMPRSS2 also differs according to sex, smoking history, coexisting hypertension, and forced expiratory volume in 1 second/forced vital capacity ratio)

Salleh, M.Z.; Deris, Z.Z. In silico molecular characterization of human TMPRSS2 protease polymorphic variants and associated SARS-CoV-2 susceptibility (2022), Life, 12, 231 .
Organisms: Homo sapiens
Protein: TMPRSS2 (O15393)
Inhibitors (-): camostat mesylate; Nafamostat
Variants: C297S (mutant is predicted to show altered interactions with the inhibitors, camostat mesylate and nafamostat); G462D (variant is predicted to be less susceptible to the SARS-CoV-2 infection and to show altered interactions with the inhibitors, camostat mesylate and nafamostat); G462S (variant is predicted to be less susceptible to the SARS-CoV-2 infection); Q438E (mutation is predicted to increase susceptibility to the SARS-CoV-2 infection); S339F (mutation is predicted to increase susceptibility to the SARS-CoV-2 infection); S460R (mutant is predicted to show altered interactions with the inhibitors, camostat mesylate and nafamostat)
Crystal structure: in silico binding analysis and molecular docking between TMPRSS2 and SARS-CoV-2 spike protein. TMPRSS2 binds in close proximity to two cleavage sites of the spike glycoprotein. Inhibitor camostat mesylate binds to the central cleft of TMPRSS2 via hydrogen bonding interactions with the residues C281, C297, V280, S436, W461 and G462. Inhibitor nafamostat forms 3 hydrogen bonds

Guo, W.; Porter, L.M.; Crozier, T.W.; Coates, M.; Jha, A.; McKie, M.; Nathan, J.A.; Lehner, P.J.; Greenwood, E.J.; McCaughan, F. Topical TMPRSS2 inhibition prevents SARS-CoV-2 infection in differentiated human airway cultures (2022), Life Sci. Alliance, 5, e202101116 .
Organisms: Homo sapiens
Protein: TMPRSS2 (O15393)
Inhibitors (-): calmostat (topical TMPRSS2 inhibition when delivered in a clinically relevant and achievable dose to differentiated airways cells markedly restricts SARC-CoV-2 cellular infection)
Expression: up-regulated (the expression of ACE2 and TMPRSS2 increases significantly in differentiated cells cultured at air-liquid interface compared with submerged standard culture)
Source tissue: epithelium (primary human airway epithelial cells at the air-liquid interface)
Application: medicine (brief exposure to topical camostat, an orally available serine protease inhibitor, effectively restricts SARS-CoV-2 infection in differentiated primary human airway epithelial cells. Topical TMPRSS2 inhibition when delivered in a clinically relevant and achievable dose to differentiated airways cells markedly restricts SARC-CoV-2 cellular infection. Enzalutamide, an oral androgen receptor antagonist, has no impact on SARS-CoV-2 infection)

Park, G.C.; Bang, S.Y.; Lee, H.W.; Choi, K.U.; Kim, J.M.; Shin, S.C.; Cheon, Y.I.; Sung, E.S.; Lee, M.; Lee, J.C.; Kim, H.S.; Lee, B.J. ACE2 and TMPRSS2 immunolocalization and oral manifestations of COVID-19 (2022), Oral Dis., 2022, 1-9 .
Organisms: Homo sapiens
Protein: TMPRSS2 (O15393)
Source tissue: capillary (ACE2 and TMPRSS2 are expressed in capillaries); epithelium (ACE2 and TMPRSS2 are strongly expressed in the intermediate layer of the squamous epithelia of tongue papillae and buccal mucosa); ganglion (ACE2 and TMPRSS2 are stained in the neuronal cell body of trigeminal ganglia); no expression in Schwann cells or in venules/arterioles; mucosa (ACE2 and TMPRSS2 are strongly expressed in the intermediate layer of the squamous epithelia of tongue papillae and buccal mucosa); salivary gland (ACE2 and TMPRSS2 are coexpressed in the ductal epithelium and acinar cells of salivary glands); taste bud (ACE2- and TMPRSS2-positive cells are observed in the taste buds of the tongue); tongue (ACE2- and TMPRSS2-positive cells are observed in the taste buds of the tongue)
Names used: TMPRSS2

Bai, X.; Buckle, A.M.; Vladar, E.K.; Janoff, E.N.; Khare, R.; Ordway, D.; Beckham, D.; Fornis, L.B.; Majluf-Cruz, A.; Fugit, R.V.; Freed, B.M.; Kim, S.; Sandhaus, R.A.; Chan, E.D. Enoxaparin augments alpha-1-antitrypsin inhibition of TMPRSS2, a promising drug combination against COVID-19 (2022), Sci. Rep., 12, 5207 .
Organisms: Homo sapiens
Protein: TMPRSS2 (O15393)
Inhibitors (-): alpha-1-antitrypsin (the reactive center loop of alpha-1-antitrypsin adopts an inhibitory-competent conformation compared with the crystal structure of TMPRSS2 bound to nafamostat or HAI-2 TMPRSS2 inhibitor. Negatively-charged heparin bridges adjacent electropositive patches at the TMPRSS2-alpha-1-antitrypsin interface, neutralizing otherwise repulsive forces. Heparinoid enoxaparin enhances alpha-1-antitrypsin inhibition of both TMPRSS2 activity and infection of human airway epithelial cells with coronavirus HCoV-229E); enoxaparin (heparinoid enoxaparin enhances alpha-1-antitrypsin inhibition of both TMPRSS2 activity and infection of human airway epithelial cells with coronavirus HCoV-229E)
Cloning: overexpression in HEK-293T cell
Names used: TMPRSS2

Kapczynski, D.R.; Sweeney, R.; Spackman, E.; Pantin-Jackwood, M.; Suarez, D.L. Development of an in vitro model for animal species susceptibility to SARS-CoV-2 replication based on expression of ACE2 and TMPRSS2 in avian cells (2022), Virology, 569, 1-12 .
Organisms: Capra hircus, Felis catus, Homo sapiens, Mesocricetus auratus
Protein: TMPRSS2 (A0A452FYA6) [Capra hircus]; ACE2 (Q56H28) [Felis catus]; TMPRSS2 (O15393) [Homo sapiens]
Cloning: expression in in the avian fibroblast cell line, DF1 [Mesocricetus auratus, Felis catus, Homo sapiens, Capra hircus]
Application: medicine (expression of both ACE2 and TMPRSS2 genes is necessary to support SARS-CoV-2 infection and replication in DF1 cells and a nonpermissive sub-lineage of MDCK cells. Titers of SARS-CoV-2 in these cell lines are comparable to those observed in control Vero cells) [Mesocricetus auratus, Felis catus, Capra hircus]; medicine (expression of both ACE2 and TMPRSS2 genes is necessary to support SARS-CoV-2 infection and replication in DF1 cells and a nonpermissive sub-lineage of MDCK cells. Titers of SARS-CoV-2 in these cell lines are comparable to those observed in control Vero cells. Permissive replication of SARS-CoV-2 is not found in pig or horse. Cells expressing genes from either bat species tested demonstrate temporal replication of SARS-CoV-2 that peaks early and is not sustained) [Homo sapiens]
Names used: TMPRSS2 [Mesocricetus auratus, Felis catus, Capra hircus]

Fujimoto, K.J.; Hobbs, D.C.F.; Umeda, M.; Nagata, A.; Yamaguchi, R.; Sato, Y.; Sato, A.; Ohmatsu, K.; Ooi, T.; Yanai, T.; Kimura, H.; Murata, T. In silico analysis and synthesis of nafamostat derivatives and evaluation of their anti-SARS-CoV-2 activity (2022), Viruses, 14, 389 .
Organisms: Homo sapiens
Protein: TMPRSS2 (O15393)
Inhibitors (-): 6-carbamimidoylnaphthalen-2-yl 2-chloro-4-[(diaminomethylidene)amino]benzoate (variant of inhibitors nafamostat, predicted binding energy -174.16 kcal/mol. EC50 value for inhibition of cytopathic effect caused by SARS-CoV-2 infection is 8 nM); 6-carbamimidoylnaphthalen-2-yl 4-[(diaminomethylidene)amino]-2-methylbenzoate (variant of inhibitors nafamostat, predicted binding energy -172.38 kcal/mol. EC50 value for inhibition of cytopathic effect caused by SARS-CoV-2 infection is 15 nM); 6-carbamimidoylnaphthalen-2-yl 4-[(diaminomethylidene)amino]-3-methylbenzoate (variant of inhibitors nafamostat, predicted binding energy -178.94 kcal/mol. EC50 value for inhibition of cytopathic effect caused by SARS-CoV-2 infection is 9.6 nM); camostat (residues Asp435 and Glu299 significantly contribute to the binding. EC50 value for inhibition of cytopathic effect caused by SARS-CoV-2 infection is 66 nM); synthesis of variants of inhibitors nafamostat and camostat. Their predicted binding affinity does not correlate with their anti-SARS-CoV-2 activity. The substitution of the ester bond with an amide bond in nafamostat results in significantly weakened anti-SARS-CoV-2 activity; N-(6-carbamimidoylnaphthalen-2-yl)-4-[(diaminomethylidene)amino]benzamide (variant of inhibitors nafamostat, predicted binding energy -179.65 kcal/mol. EC50 value for inhibition of cytopathic effect caused by SARS-CoV-2 infection is 17 nM); N-(6-cyanonaphthalen-2-yl)-4-[(diaminomethylidene)amino]benzamide (variant of inhibitors nafamostat, predicted binding energy -127.92 kcal/mol); Nafamostat (formation of a covalent bond between its acyl substructure and Ser441 in TMPRSS2. Residue Asp435 significantly contributes to the binding. EC50 value for inhibition of cytopathic effect caused by SARS-CoV-2 infection is 11 nM)